# TACR3
Organism: Homo sapiens
Protein name: Neuromedin-K receptor

Ligands in cell-cell communication lists:
- TAC3 (Tachykinin-3): listed by Baccin 2019 (via LIANA), CellChatDB (via LIANA), CellChatDB v2, CellPhoneDB v5, CellTalkDB, Cellinker (via LIANA), ConnectomeDB2025, EMBRACE (via LIANA), Guide to Pharmacology (via LIANA), LIANA consensus, LRdb, NeuronChatDB, NicheNet v1, NicheNet v2, OmniPath ligrecextra, Pavlicev 2017, Ramilowski 2015, connectomeDB2020, iTALK; TAC signalling; secreted signaling; KEGG: hsa04080; Signaling by Tachykinins; ligand-receptor; Neuropeptide; secreted ligand; literature supported; stimulation; PMID 11226387, 7557266, 8990205, 1312036, 2176308, 9190866, 10189055, 10866201
- TAC1 (Protachykinin-1): listed by Baccin 2019 (via LIANA), CellPhoneDB v5, CellTalkDB, Cellinker (via LIANA), ConnectomeDB2025, EMBRACE (via LIANA), Guide to Pharmacology (via LIANA), LIANA consensus, LRdb, NicheNet v1, NicheNet v2, OmniPath ligrecextra, Ramilowski 2015, connectomeDB2020, iTALK; Signaling by Tachykinins; ligand-receptor; secreted ligand; literature supported; stimulation; PMID 9272936, 1312036, 9190866, 11226387, 10866201, 10189055, 7557266, 2176308, 8990205
- TAC4 (Tachykinin-4): listed by CellTalkDB, Cellinker (via LIANA), ConnectomeDB2025, LIANA consensus, LRdb, NicheNet v1, NicheNet v2, OmniPath ligrecextra, Ramilowski 2015, connectomeDB2020, iTALK; secreted ligand; inferred from the human pair; literature supported; PMID 11786503
- AGT (Angiotensinogen): listed by NicheNet v1; predicted
- ANXA1 (Annexin A1): listed by NicheNet v1; predicted
- APP (Amyloid-beta precursor protein): listed by NicheNet v1; predicted
- AVP (Vasopressin-neurophysin 2-copeptin): listed by NicheNet v1; predicted
- CCK (Cholecystokinin): listed by NicheNet v1; predicted
- EDN1 (Endothelin-1): listed by NicheNet v1; predicted
- EDN2 (Endothelin-2): listed by NicheNet v1; predicted
- EDN3 (Endothelin-3): listed by NicheNet v1; predicted
- F2 (Prothrombin): listed by NicheNet v1; predicted
- GAST (Gastrin): listed by NicheNet v1; predicted
- GCG (Pro-glucagon): listed by NicheNet v1; predicted
- GHRL (Appetite-regulating hormone): listed by NicheNet v1; predicted
- GNRH1 (Progonadoliberin-1): listed by NicheNet v1; predicted
- GRP (Gastrin-releasing peptide): listed by NicheNet v1; predicted
- HCRT (Hypocretin neuropeptide precursor): listed by NicheNet v1; predicted
- KISS1 (Metastasis-suppressor KiSS-1): listed by NicheNet v1; predicted
- KNG1 (Kininogen-1): listed by NicheNet v1; predicted
- NMB (Neuromedin-B): listed by NicheNet v1; predicted
- NMS (Neuromedin-S): listed by NicheNet v1; predicted
- NMU (Neuromedin-U): listed by NicheNet v1; predicted
- NPFF (Pro-FMRFamide-related neuropeptide FF): listed by NicheNet v1; predicted
- NPS (Neuropeptide S): listed by NicheNet v1; predicted
- NTS (Neurotensin/neuromedin N): listed by NicheNet v1; predicted
- OXT (Oxytocin-neurophysin 1 proprotein): listed by NicheNet v1; predicted
- PMCH (Pro-MCH): listed by NicheNet v1; predicted
- PROK1 (Prokineticin-1): listed by NicheNet v1; predicted
- PROK2 (Prokineticin-2): listed by NicheNet v1; predicted
- QRFP (Orexigenic neuropeptide QRFP): listed by NicheNet v1; predicted
- SAA1 (Serum amyloid A-1 protein): listed by NicheNet v1; predicted
- TRH (Pro-thyrotropin-releasing hormone): listed by NicheNet v1; predicted
- UTS2 (Urotensin-2): listed by NicheNet v1; predicted
- UTS2B (Urotensin-2B): listed by NicheNet v1; predicted
- XCL1 (Lymphotactin): listed by NicheNet v1; predicted
- XCL2 (Cytokine SCM-1 beta): listed by NicheNet v1; predicted